# ATP:4-amino-5-hydroxymethyl-2-methylpyrimidine 5-phosphotransferase
KEGG reaction R03471

## Equation
ATP + 4-Amino-5-hydroxymethyl-2-methylpyrimidine <=> ADP + 4-Amino-2-methyl-5-(phosphooxymethyl)pyrimidine

## Compounds
* ATP (C00002, C10H16N5O13P3)
* ADP (C00008, C10H15N5O10P2)
* 4-Amino-5-hydroxymethyl-2-methylpyrimidine (C01279, C6H9N3O)
* 4-Amino-2-methyl-5-(phosphooxymethyl)pyrimidine (C04556, C6H10N3O4P)

## Substrate-product pairs
* ATP / ADP (RC00002)
* 4-Amino-5-hydroxymethyl-2-methylpyrimidine / 4-Amino-2-methyl-5-(phosphooxymethyl)pyrimidine (RC00017)

## Pathways
* Thiamine metabolism (map00730)
* Metabolic pathways (map01100)
* Biosynthesis of cofactors (map01240)

## Modules
* Thiamine salvage pathway, HMP/HET => TMP (M00899)

## Enzymes
* hydroxymethylpyrimidine kinase (EC 2.7.1.49)

## Orthologs
* hydroxymethylpyrimidine/phosphomethylpyrimidine kinase / thiaminase (THI20, K00877): budding yeast THI20, THI21
* hydroxymethylpyrimidine/phosphomethylpyrimidine kinase (thiD, K00941): E. coli thiD
* hydroxymethylpyrimidine kinase / phosphomethylpyrimidine kinase / thiamine-phosphate diphosphorylase (thiDE, K14153): Arabidopsis TH1
* hydroxymethylpyrimidine kinase / phosphomethylpyrimidine kinase / thiamine-phosphate diphosphorylase (thiDN, K21219)

## Cross-references
* RHEA: 23099
